# Monocarboxylate transporter 5 (gene SLC16A4, UniProt O15374, HMDBP01114, locus 1p13.3); also called MCT 4, MCT 5, Monocarboxylate transporter 4, Solute carrier family 16 member 4

Organism: Homo sapiens
Type: enzyme
Location: Cell membrane; Multi-pass membrane protein
General function: Involved in transmembrane transport
Specific function: Proton-linked monocarboxylate transporter. Catalyzes the rapid transport across the plasma membrane of many monocarboxylates such as lactate, pyruvate, branched-chain oxo acids derived from leucine, valine and isoleucine, and the ketone bodies acetoacetate, beta-hydroxybutyrate and acetate
Domains: MFS_1 (PF07690)

## Associated metabolites
Pyruvic acid (PMID 17275903, 16110503, 16604139, 15953344, 16213084)

## Gene Ontology
Process: transmembrane transport; transport; establishment of localization

## References
PMID 14702039, PMID 16710414, PMID 9425115